Causal activity model. Organism: Mus musculus.

1. activity of Dbx2 [PMID 37605090]
   is causally upstream of or within G2/M transition of mitotic cell cycle [PMID 37605090]
2. activity of Dbx2 [PMID 37605090]
   is causally upstream of or within neural precursor cell proliferation [PMID 37605090]
3. activity of Dbx2 [PMID 37605090]
   is causally upstream of or within epidermal growth factor receptor signaling pathway [PMID 37605090]
4. activity of Dbx2 [PMID 37605090]
   is causally upstream of or within gene expression [PMID 37605090]

Gene products: Dbx2

Model: Dbx2 mouse PMID:37605090